Caption: The PI3K/AKT/mTOR signaling pathway. PI3K is activated by the binding of ligands (insulin, growth factors, hormones) to RTKs, but also to GPCR (chemokines). Once activated, this protein kinase will catalyze the phosphorylation of PIP2 to PIP3. AKT is recruited to the plasma membrane where it undergoes two phosphorylation processes, one catalyzed by PDK1 at the level of threonine residue and the second reaction being catalyzed by mTORC2. Once activated by phosphorylation, AKT will phosphorylate other substances such as the mTOR complex, which will be associated in the end with protein synthesis and cell growth. Other phosphorylated substrates, such as GSK-3 and Fox01, will be inhibited, associated with cell proliferation and survival. PTEN is the major negative regulator of this signaling pathway involved in PIP3 dephosphorylation.
Paper: PI3K/AKT/mTOR Signaling Pathway in Breast Cancer: From Molecular Landscape to Clinical Aspects. Daniela Miricescu, et al. Int J Mol Sci. 2021 Jan;22(1):173. PMC7796017, F1
Pathway figure: PI3K/AKT/mTOR signaling pathway
